GSX1: pathway-derived functional interactions
Reactome functional interaction network. Organism: Homo sapiens.

- GSX1 is acted on by [expression control] REST.